Relations of Homo sapiens PTCHD1-AS in Comparative Toxicogenomics Database, through Pathway Commons

PTCHD1-AS is affected by Aflatoxin B2 alpha [PMID 30157460]; aflatoxin B1 [PMID 30157460]; benzo[e]pyrene [PMID 30157460]; bisphenol A [PMID 31601247]; methapyrilene [PMID 30157460].